Functional roles, each with the reactions it catalyses.

CDP-diacylglycerol--glycerol-3-phosphate 3-phosphatidyltransferase (EC 2.7.8.5)
  rxn09108: Glycerol-3-phosphate + CDP-1,2-didodecanoylglycerol <=> CMP + Phosphatidylglycerophosphate didodecanoyl
  rxn09109: Glycerol-3-phosphate + CDP-1,2-ditetradecanoylglycerol <=> CMP + Phosphatidylglycerophosphate ditetradecanoyl
  rxn09110: Glycerol-3-phosphate + CDP-1,2-ditetradec-7-enoylglycerol <=> CMP + Phosphatidylglycerophosphate ditetradec-7-enoyl
  rxn09111: Glycerol-3-phosphate + CDP-1,2-dihexadecanoylglycerol <=> CMP + Phosphatidylglycerophosphate dihexadecanoyl
  rxn09112: Glycerol-3-phosphate + CDP-1,2-dihexadec-9-enoylglycerol <=> CMP + Phosphatidylglycerophosphate dihexadec-9-enoyl
  rxn09113: Glycerol-3-phosphate + CDP-1,2-dioctadecanoylglycerol <=> CMP + Phosphatidylglycerophosphate dioctadecanoyl
  rxn09114: Glycerol-3-phosphate + CDP-1,2-dioctadec-11-enoylglycerol <=> CMP + Phosphatidylglycerophosphate dioctadec-11-enoyl
  rxn10259: Glycerol-3-phosphate + CDP-1,2-diisoheptadecanoylglycerol <=> CMP + Diisoheptadecanoylphosphatidylglycerophosphate
  rxn10260: Glycerol-3-phosphate + CDP-1,2-dianteisoheptadecanoylglycerol <=> CMP + Dianteisoheptadecanoylphosphatidylglycerophosphate
  rxn10261: Glycerol-3-phosphate + CDP-1,2-diisotetradecanoylglycerol <=> CMP + Diisotetradecanoylphosphatidylglycerophosphate
  rxn10262: Glycerol-3-phosphate + CDP-1,2-diisopentadecanoylglycerol <=> CMP + Diisopentadecanoylphosphatidylglycerophosphate
  rxn10263: Glycerol-3-phosphate + CDP-1,2-dianteisopentadecanoylglycerol <=> CMP + Dianteisopentadecanoylphosphatidylglycerophosphate
  rxn10264: Glycerol-3-phosphate + CDP-1,2-diisohexadecanoylglycerol <=> CMP + Diisohexadecanoylphosphatidylglycerophosphate

Name of this SEED subsystem: Competence or DNA damage-inducible protein CinA and related protein families
Class: Clustering-based subsystems